XPNPEP2 (Homo sapiens): relations recorded in Comparative Toxicogenomics Database
Pathway Commons computed the links between genes from records about chemicals. Many just mean that two genes share a chemical or a treatment in the cited papers.

XPNPEP2 is affected by 2,2',5,5'-tetrachlorobiphenyl [PMID 36804509]; 4,4'-sulfonyldiphenol [PMID 31601247]; CGP 52608 [PMID 28238834]; L-ascorbic acid [PMID 17639512]; PhIP [PMID 20816883]; aflatoxin B1 [PMID 27153756, 30157460]; amiodarone [PMID 19774075]; amphotericin B [PMID 28534445]; atrazine [PMID 22378314]; benzo[a]pyrene [PMID 27901495]; benzo[e]pyrene [PMID 30157460]; cyclosporin A [PMID 25562108]; ethylparaben [PMID 37690743]; methapyrilene [PMID 30157460]; paracetamol [PMID 22230336]; progesterone [PMID 19126663]; quercetin [PMID 17639512]; valproic acid [PMID 29154799].
XPNPEP2 is in a complex with RORA.